Relations of Homo sapiens AQP11 in Comparative Toxicogenomics Database, through Pathway Commons

AQP11 is affected by 2,2',4,4'-Tetrabromodiphenyl ether [PMID 19095052]; 2-palmitoylglycerol [PMID 37199045]; Copper [PMID 20971185]; N(alpha)-methyl-L-tryptophan [PMID 31054353]; Resveratrol [PMID 23557933]; acrylamide [PMID 28959563, 32763439]; aflatoxin B1 [PMID 20106945]; arsenite(3-) [PMID 23974009]; azathioprine [PMID 22623647]; benzo[a]pyrene [PMID 26238291, 27901495, 32234424, 35870112]; carbamazepine [PMID 25979313]; cisplatin [PMID 22023808, 27392435, 27594783]; copper(II) sulfate [PMID 19549813]; cyclosporin A [PMID 19770486, 20106945, 21632981, 25562108, 27989131]; decabromodiphenyl ether [PMID 24834073]; dicrotophos [PMID 28302478]; hydrogen peroxide [PMID 20044591]; menadione [PMID 20044591]; paracetamol [PMID 26690555, 29067470, 33387578]; phenobarbital [PMID 19159669]; quercetin [PMID 21632981]; silicon dioxide [PMID 25895662]; valproic acid [PMID 19136453, 21427059, 24383497, 29154799].